Compound: Aryl beta-D-glucoside
KEGG compound C03097

[Properties]
* Formula: C12H16O6
* Exact mass: 256.0947
* Mol weight: 256.2518

[Reactions]
* UDP-glucose + Phenol <=> UDP + Aryl beta-D-glucoside (R01240, EC 2.4.1.35)

[Comment]
* Generic compound in reaction hierarchy

[Cross-references]
* PubChem: 5995
* ChEBI: 28749
* NIKKAJI: J149.732D
